UGCG (Homo sapiens): relations recorded in Recon X
These relations were computed from reaction records, so a cited paper may support only one of the underlying steps.

UGCG catalyses a step that follows the step catalysed by CERT1 [PMID 8643456, 12803919, 14685229, 15596449, 15907394]; DHCR24 [PMID 7050120, 8643456].
UGCG catalyses a step that precedes the step catalysed by CERT1 [PMID 8643456, 12803919, 14685229, 15596449, 15907394].
UGCG controls consumption of N-acylsphingosine [PMID 8643456, 14662772, 15799713, 23290777]; UDP-D-glucose(2-) [PMID 8643456, 14662772, 15799713, 23290777].
UGCG controls production of D-glucosyl-N-acylsphingosine [PMID 8643456]; UDP(3-) [PMID 8643456, 14662772, 15799713, 23290777].